Organism: Homo sapiens

## Function
Actively transports glucose into cells by Na(+) cotransport with a Na(+) to glucose coupling ratio of 2:1. Efficient substrate transport in mammalian kidney is provided by the concerted action of a low affinity high capacity and a high affinity low capacity Na(+)/glucose cotransporter arranged in series along kidney proximal tubules.

## Transport
D-Glucose: Extracellular Space => Cytosol; 2 Sodium: Extracellular Space => Cytosol; transporter in Cell Membrane
D-Glucose: Intestine => Intestine, Epithelial Cell; Sodium: Intestine => Intestine, Epithelial Cell; transporter in Intestine, Microvillus
D-Galactose: Intestine => Intestine, Epithelial Cell; Sodium: Intestine => Intestine, Epithelial Cell; transporter in Intestine, Microvillus
β-D-Glucose: Intestine => Intestine, Epithelial Cell; Sodium: Intestine => Intestine, Epithelial Cell; transporter in Intestine, Epithelial Cell

Enzyme or complex: Sodium/glucose cotransporter 1 (SLC5A1, UniProt P13866)